Increase, Dopaminergic activity leads to Increased, Ataxia, paralysis, or hyperactivity
Key event relationship 3672, AOP-Wiki
Upstream event: Increase, Dopaminergic activity
Downstream event: Increased, Ataxia, paralysis, or hyperactivity

Part of:
- Behavioral abnormalities due to increased expression of dopamine transporter and receptor-related genes (AOP 611)